MAVS-TRAF3-TBK1-TFG complex
Homo sapiens, CORUM

TFG is an essential component of the MAVS-TRAF3-TBK1 complex. Its subcellular localization on the ER-to-Golgi compartments allows efficient recruitment of TRAF3 to its upstream adaptor MAVS, permitting the activation of downstream kinase TBK1.

Synonyms: MAVS-TBK1-TFG-TRAF3 complex
Functions: regulation of type I interferon production; innate immune response; defense response to virus
Cell line: HeLa cells subjected to SeV infection; HEK293T cells
Purification: anti bait coimmunoprecipitation
Reference: PMID 33411856

Subunits (4):
- TBK1 (TANK binding kinase 1): Serine/threonine-protein kinase TBK1
- TRAF3 (TNF receptor associated factor 3): TNF receptor-associated factor 3
- TFG (trafficking from ER to golgi regulator): Protein TFG
- MAVS (mitochondrial antiviral signaling protein): Mitochondrial antiviral-signaling protein
